Caption: Scheme showing how tryptophan plays a role in the development of type 1 diabetes mellitus (type 1 DM) and type 2 DM. Tryptophan is an essential amino acid. Gut bacteria convert tryptophan into indole derivatives: indol-3-acetic acid, indoxyl-3-sulfate, indole-3-propionic acid, and indole-3-aldehyde that are ligands for the aryl hydrocarbon receptor (AHR). Tryptophan indole derivatives activate AHR in gut-resident T cells and innate lymphoid cells that produce IL-22, which protects against inflammation. Tryptophan metabolites by signaling through AHR influence a type 1 IFN signaling pathway that reduces NF-κB-driven inflammation (via SOCS2) and inhibits/ameliorates autoimmunity. Thus, tryptophan and its indole metabolites may have a role in autoimmune diseases (AID), such as type 1 DM and central nervous system AID. Tryptophan is also the precursor of serotonin that has immunomodulatory and cytoprotective actions (see Figure ) and enhances lipoxin A4 production (unpublished data) and possibly that of resolvins, protectins, and maresins; anti-inflammatory bioactive lipids, which prevent type 1 DM (see Figure ).
Paper: Is There a Role for Bioactive Lipids in the Pathobiology of Diabetes Mellitus?. Undurti N. Das. Front Endocrinol (Lausanne). 2017;8:182. PMC5539435, F10
Pathway figure: Scheme showing how tryptophan plays a role in the development of type 1 diabetes mellitus (type 1 DM) and type 2 DM
